# N1b-N1c:*-C4a:C1a+C1a-C1a+C1a
KEGG reaction class RC00731 (atom-type changes at the reaction centre, the different atoms and the matched atoms)

Substrate-product pairs:
  Dimethylamine / N,N-Dimethylformamide

Reactions:
  N,N-Dimethylformamide + H2O <=> Dimethylamine + Formate (R02509)

Orthologs:
  N,N-dimethylformamidase large subunit [EC:3.5.1.56] (K03418)
  N,N-dimethylformamidase small subunit [EC:3.5.1.56] (K25305)
